Pathway figure: Trypanothione peroxidase pathway
Paper: Recent evolution on synthesis strategies and anti-leishmanial activity of β-carboline derivatives – An update. Karan Kumar Banoth, et al. Heliyon. 2020 Sep;6(9):e04916. PMC7501441, F24

Caption: Trypanothione peroxidase pathway. TS: Trypanothione synthase TR: Trypanothione reductase, TS2: Trypanothione (oxidized form), T(SH)2: Trypanothione (reduced form), TXNSH: Tryparedoxin (oxidized form), TXN(SH)2: Tryparedoxin (reduced form), TXNP: Tryparedoxin peroxidase.
